Reaction: ATP + Enzyme-Glutathionylspermidine complex <-> Enzyme-ATP-Glutathionylspermidine complex (SABIO-RK)

Trypanosoma brucei: trypanothione synthase (EC 6.3.1.9), tryS (Q8IEX1). Source: Dissecting the catalytic mechanism of Trypanosoma brucei trypanothione synthetase by kinetic analysis and computational modeling (PMID 23814051).
  - ATP + Enzyme-Glutathionylspermidine complex => Enzyme-ATP-Glutathionylspermidine complex